Curated chemical-gene interactions, Comparative Toxicogenomics Database
Organism: organism not stated

The compound results in decreased activity of protein:
- ADRA1A (PMID 7909562)

Interactions in context:
- the compound binds to and results in decreased activity of ADRA1A protein (PMID 16822496, 8773445)

Compound: (2-(2',6'-dimethoxy)phenoxyethylamino)methylbenzo-1,4-dioxane (MeSH C010654)
